PAU5 (SGD:S000001874)
GO-CAM causal activity model. Organism: Saccharomyces cerevisiae S288C.

Annotated activities:
- PAU5 has no recorded biological process [no data found: GO_REF:0000015]
- PAU5 has no recorded molecular function [no data found: GO_REF:0000015]
Other statements:
- PAU5 (located in cytoplasm) [direct assay: PMID 18312373]
- PAU5 (located in fungal-type vacuole) [high throughput direct assay: PMID 26928762]
- PAU5 (located in membrane) [direct assay: PMID 18312373]